Type: protein
Organism: Homo sapiens

Curated causal relations that act on it:
PLXNB3 (Plexin-B3) up-regulates the activity of [this protein] by binding.
  Evidence (PMID 20696765; Rattus norvegicus, glioma cell): Here, we report the expression of plexin-B3 in glioma cells, which upon stimulation by its ligand Sema5A results in significant inhibition of cell migration and invasion. A search for the underlying mechanism revealed direct interaction of plexin-B3 with RhoGDP dissociation inhibitor α (RhoGDIα), a negative regulator of RhoGTPases that blocks guanine nucleotide exchange and sequesters them away from the plasma membrane. direct interaction of RhoGDIα and the cytoplasmic domain of plexin-B3 (plexin-B3CD) was confirmed by GST pulldown assays.

PTPN12 (Tyrosine-protein phosphatase non-receptor type 12) up-regulates the activity of [this protein] by dephosphorylation.
  Evidence (PMID 25666508; Homo sapiens): Integrin-bound PTP-PEST dephosphorylates RhoGDI1. Translocation of Src phosphorylated RhoGDI1 to the cell 's leading edge promotes local activation of Rac1 and Cdc42, whereas dephosphorylation of RhoGDI1 by integrin bound PTP-PEST promotes RhoGDI1 release from the membrane and sequestration of inactive Rac1 and Cdc42 in the cytoplasm. Translocation of Src-phosphorylated RhoGDI1 to the cell's leading edge promotes local activation of Rac1 and Cdc42, whereas dephosphorylation of RhoGDI1 by integrin-bound PTP-PEST promotes RhoGDI1 release from the membrane and sequestration of inactive Rac1/Cdc42 in the cytoplasm.

PLK1 (Serine/threonine-protein kinase PLK1) up-regulates the activity of [this protein] by phosphorylation at Thr7 (tAEQLAQI), Thr91 (GPLELDLtGDLESFK).
  Evidence (PMID 38355643; Homo sapiens, HeLa cell): PLK1 phosphorylates RhoGDI1 at Thr7/91 residue in vitro and in vivo. Collectively, we demonstrate that the phosphorylation of RhoGDI1 by PLK1 promotes cancer cell migration and invasion through RhoA activation.

PRKCZ (Protein kinase C zeta type) up-regulates the activity of [this protein] by phosphorylation.
  Evidence (PMID 17389234; Homo sapiens): Hence, it may be reasonable to deduce that N-formyl-methionyl-leucyl-phenylalanine binds its receptors to activate protein kinase Cζ to generate superoxide, which in turn stimulates the motility in an autocrine manner via the protein kinase Cζ-RhoGDI-1-RhoGTPase pathway. In these cells, protein kinase C zeta was activated to phosphorylate RhoGDI-1, which liberated RhoGTPases, leading to their activation.

RNF128 (E3 ubiquitin-protein ligase RNF128) stabilizes [this protein] by polyubiquitination.
  Evidence (PMID 17114425; Homo sapiens, JURKAT cell): We found that RhoGDIα and RhoGDIβ are ubiquitin E3 substrates of GRAIL. GRAIL uses nonlysine 48-ubiquitin linkage in polyubiquitinating RhoGDI. GRAIL was subsequently demonstrated to bind and ubiquitinate RhoGDI, although GRAIL-mediated ubiquitination of RhoGDI did not result in proteosomal degradation. Our data suggest that ubiquitination of RhoGDI by GRAIL does not result in proteolytic degradation. In fact, GRAIL activity appeared to increase RhoGDI stability.

FER (Tyrosine-protein kinase Fer) down-regulates the activity of [this protein] by phosphorylation.
  Evidence (PMID 21122136; Homo sapiens): Fer interferes with binding of RhoGDIα and Rac. (A) GST-RhoGDIα was pre-incubated with Rac, after which GST-Fer (G-Fer) or GST (G) was added and GST fusion proteins were pulled down with glutathione agarose, followed by kinase reactions. (B) GST-RhoGDIα was pre-incubated with GST-Fer or GST in kinase buffer, after which Rac was added and RhoGDIα was immunoprecipitated. 50 pmol of RhoGDIα and Rac1, with 25 pmol of GST and GST-Fer were used. These results identify tyrosine phosphorylation of RhoGDIalpha by Fer as a mechanism to regulate binding of RhoGDIalpha to Rac.

PAK1 (Serine/threonine-protein kinase PAK 1) down-regulates [this protein] by phosphorylation at Ser174 (KGMLARGsYSIKSRF), Ser101 (LESFKKQsFVLKEGV).
  Evidence (PMID 15225553; Homo sapiens): Pak1 binds and phosphorylates rhogdi both in vitro and in vivo at ser101 and ser174. This resulted in dissociation of rac1-rhogdi, but not rhoa-rhogdi, complexes, as determined by in vitro assays of complexation and in vivo by coimmunoprecipitation analysis. We observed that cdc42-induced rac1 activation is inhibited by expression of pak1 autoinhibitory domain. The dissociation of rac1 from rhogdi and its subsequent activation stimulated by pdgf or egf is also attenuated by pak1 autoinhibitory domain, and this is dependent on the ability of rhogdi to be phosphorylated at ser101/174.

PRKACA (cAMP-dependent protein kinase catalytic subunit alpha) down-regulates [this protein] by phosphorylation at Ser174 (KGMLARGsYSIKSRF).
  Evidence (PMID 18768928; Homo sapiens): The results indicate that phosphorylation of gdi_ at ser174 by pka suppresses rhoa activity, providing a potential protective signaling mechanism for inflammatory injury.

PRKCA (Protein kinase C alpha type) down-regulates the activity of [this protein] by phosphorylation at Ser34 (YKPPAQKsIQEIQEL).
  Evidence (PMID 25924946; Homo sapiens): PKCalpha phosphorylates RhoGDIalpha at Ser34 to reduce its affinity for RhoA (but not for Rac1 or Cdc42) .

SRC (Proto-oncogene tyrosine-protein kinase Src) down-regulates [this protein] by phosphorylation at Tyr156 (YGPRAEEyEFLTPVE).
  Evidence (PMID 16943322; Homo sapiens): We show here that src kinase binds and phosphorylates rhogdi both in vitro and in vivo at tyr156. analysis of rho gtpase-rhogdi complexes using in vitro assays of complexation and in vivo by coimmunoprecipitation analysis indicates that src-mediated phosphorylation of tyr156 causes a dramatic decrease in the ability of rhogdi to form a complex with rhoa, rac1, or cdc42.

Regulated entity: ARHGDIA
Identifier: P52565
Protein name: Rho GDP-dissociation inhibitor 1